Organism: Mycobacterium sp. (strain JLS)

Sub-pathway: phosphatidylethanolamine from CDP-diacylglycerol
Step 2 of 2: Phosphatidylserine decarboxylase proenzyme, gene psd (Mjls_0585), UniProt A3PU20, EC 4.1.1.65
  a 1,2-diacyl-sn-glycero-3-phospho-L-serine + H(+) = a 1,2-diacyl-sn-glycero-3-phosphoethanolamine + CO2 [RHEA:20828]
  Cofactors: pyruvate
  Location: Cell membrane; Peripheral membrane protein
  Evidence for the pathway: by sequence model

Pathway: phosphatidylethanolamine biosynthesis (phospholipid metabolism) in Mycobacterium sp. (strain JLS).
